5-hydroxy-7-methoxyflavone
Mus musculus, Comparative Toxicogenomics Database, MeSH C574159

5-hydroxy-7-methoxyflavone results in decreased expression of protein:
- Lep, Rbp4, Tnf (PMID 30445784)

5-hydroxy-7-methoxyflavone results in increased expression of protein:
- Adipoq, Cebpa (PMID 30445784)

Effects on cell and tissue processes:
- 5-hydroxy-7-methoxyflavone results in decreased cellular metabolic process, in 3T3-L1 Cells, Adipocytes (PMID 30445784)
- 5-hydroxy-7-methoxyflavone results in increased glucose import, in 3T3-L1 Cells, Adipocytes (PMID 28854906, 30445784)
- [5-hydroxy-7-methoxyflavone results in increased glucose import] which results in increased import of 2-(N-(7-nitrobenz-2-oxa-1,3-diazol-4-yl)amino)-2-deoxyglucose, in 3T3-L1 Cells, Adipocytes (PMID 28854906)
- 5-hydroxy-7-methoxyflavone results in increased lipid droplet formation, in 3T3-L1 Cells, Adipocytes (PMID 30445784)
